PLC-gamma-2-SLP-76 complex
Homo sapiens, CORUM

Analyses done with GST-PLC-gamma-2SH2(C) fusion protein from resting and CRP (collagen-related peptide) stimulated platelets. PLC-gamma-2 associates directly with SLP-76 and LAT.

Functions: cell surface receptor protein tyrosine kinase signaling pathway; blood coagulation; phosphatidylinositol-mediated signaling
Cell line: platelet
Purification: coimmunoprecipitation
Reference: PMID 10469124

Subunits (2):
- LCP2 (lymphocyte cytosolic protein 2): Lymphocyte cytosolic protein 2
- PLCG2 (phospholipase C gamma 2): 1-phosphatidylinositol 4,5-bisphosphate phosphodiesterase gamma-2
